Pathway figure: Dihydroorotate dehydrogenase inhibitors in SARS‐CoV‐2 infection
Paper: Dihydroorotate dehydrogenase inhibitors in SARS‐CoV‐2 infection. Ana R. Coelho, et al. Eur J Clin Invest. 2020 Aug 16 ;50(10):e13366. PMC7435507, F1
Possible Homo sapiens genes, matched automatically to the figure's text: CAD, DHODH, UMPS, C3
Possible Mus musculus genes, matched automatically to the figure's text: Cad, Dhodh, Umps, C3, H20

Caption: DHODH inhibitors prevent viral replication. Simplified depiction of de novo pyrimidine synthesis pathway and its role in viral replication. A series of enzymes catalyse the 6‐step pathway conversion of glutamine, bicarbonate (HCO3) and ATP into the final product, Uridine monophosphate (UMP), necessary for the production of pyrimidines. De novo pyrimidine synthesis is catalysed by the trifunctional CAD (carbamoyl phosphate synthase, aspartate carbamoyl transferase and dihydroorotase), DHODH and the bifunctional UMPS (orotate phosphoribosyltransferase and orotidine monophosphate decarboxylase). DHODH catalyses the fourth step, the oxidation of dihydroorotate to orotate, and is linked to the mitochondrial electron transport chain (ETC) via ubiquinone (UbQ) redox‐cycling. Inhibition of DHODH leads to pyrimidine nucleosides depletion that primarily affects RNA virus replication. The decrease of pyrimidine pools further triggers host antiviral genes expression and promotes innate immune responses. Both responses are a consequence of the reduction of pyrimidines and cause inhibition of virus replication and infection. Created with BioRender.com
